A KEGG ortholog group

## Pathways
* Motor proteins (map04814)

## Functional classification
* KEGG Orthology (KO) > Brite Hierarchies > Protein families: signaling and cellular processes > Cytoskeleton proteins
* Cytoskeleton proteins > Eukaryotic cytoskeleton proteins > Microtubules > Tubulin-binding proteins > Kinesins

This ortholog is kinesin family member C2/C3.
KEGG ortholog K10406
Symbol: KIFC2_3

## Genes in model organisms
* Homo sapiens (human): KIFC3, KIFC2
* Mus musculus (house mouse): Kifc2, Kifc3
* Caenorhabditis elegans (nematode): klp-3
* Arabidopsis thaliana (thale cress): AT1G09170, AT1G18410, AT1G63640, AT1G72250, AT1G73860, AT2G22610, AT2G47500, AT3G10310, KP1, ATK4, AT5G27550, AT5G41310
* Rattus norvegicus (rat): Kifc2, Kifc3
* Danio rerio (zebrafish): kifc3, si:ch211-257p13.3

## Cross-references
* GO: 0003777

## References
* Meng W et al. Anchorage of microtubule minus ends to adherens junctions regulates epithelial cell-cell contacts. Cell 135:948-59 (2008) doi:10.1016/j.cell.2008.09.040
